Production and processing of TGFB1 in cells expressing (Tregs) or not expressing (other cell types) GARP
Lysosomal-associated Transmembrane Protein 4B (LAPTM4B) Decreases Transforming Growth Factor β1 (TGF-β1) Production in Human Regulatory T Cells. Caroline Huygens, et al. J Biol Chem. 2015 Aug 14;290(33):20105-20116. PMC4536422, F1

Production and processing of TGF-β1 in cells expressing (Tregs) or not expressing (other cell types) GARP. Double curves represent cell membranes, with the secretory pathway shown as a circle. In latent TGF-β1, the LAP is represented as thick black lines, and the mature TGF-β1 as green lines. Thin black lines represent disulfide bonds. Although not shown in this figure, in Tregs, latent TGF-β1 can also be secreted as a soluble form, in which it is covalently associated with GARP ().

Text mining of the figure suggests these Homo sapiens genes: BCR, IGKV3D-20, TGFB1, TGFBR1, TGFBR2, TGFBR3, LAP, ACP2, PICALM, LAP3, PDON2, CNGB1, LRRC32, VPS51, VPS52, VPS53, VPS54, FURIN
